Proposed stem cell concept for the development of leiomyomas
Uterine Stem Cells and Benign Gynecological Disorders: Role in Pathobiology and Therapeutic Implications. Malak El Sabeh, et al. Stem Cell Rev Rep. ;17(3):803-820. PMC8096869, F2

Myometrial stem cells are essential for normal myometrial development and growth of the uterus during pregnancy. These cells divide to give rise to progenitor cells that subsequently differentiate to mature myometrial cells. In response to genetic mutations, epigenetic aberrations, and chromosomal abnormalities, these cells can undergo tumorigenesis, transforming to leiomyoma stem cells. These stem cells interact with mature myometrial cells through the Wnt/β-catenin pathway to promote proliferation and ECM formation, characteristic of leiomyoma development.

Text mining of the figure suggests these Homo sapiens genes: CD44, CD34, CTNNB1, MED12
